Network: Heparan sulfate degradation
KEGG network element N00615, Homo sapiens
Type: Reference

[Definition]
HS -- IDS >> IDUA >> SGSH >> HGSNAT >> NAGLU >> GUSB >> GNS -> G02632

[Steps]
1) HS (Heparan sulfate) is converted or moved to G02632 ((GlcA)1 (GlcNAc)1) by IDS, then IDUA, then SGSH, then HGSNAT, then NAGLU, then GUSB, then GNS.

[Metabolites]
* Heparan sulfate (C00925)
* G02632

[Genes]
* IDS; iduronate 2-sulfatase (GeneID 3423)
* IDUA; iduronidase, alpha-L- (GeneID 3425)
* SGSH; N-sulfoglucosamine sulfohydrolase (GeneID 6448)
* HGSNAT; heparan-alpha-glucosaminide N-acetyltransferase (GeneID 138050)
* NAGLU; N-acetyl-alpha-glucosaminidase (GeneID 4669)
* GUSB; glucuronidase beta (GeneID 2990)
* GNS; glucosamine (N-acetyl)-6-sulfatase (GeneID 2799)

[Network maps]
* Glycosaminoglycan degradation (nt06012)

[Pathways]
* Glycosaminoglycan degradation (hsa00531)
